CD276: innate immunity interactions
Curated in InnateDB. Organism: Homo sapiens.

- AR interacts with CD276 (physical association; CD276 dna). chromatin immunoprecipitation assay, epithelial cell, prostate cancer cell line, PMID 27801901